MNXR193966: (Kdo)-lipid IVA 3-deoxy-D-manno-octulosonic acid transferase

Reaction: CMP + alpha-Kdo-(2->4)-alpha-Kdo-(2->6)-lipid IVA (Brucella) + 3 H(+) = alpha-Kdo-(2->6)-lipid IVA (Brucella) + CMP-3-deoxy-alpha-D-manno-octulosonic acid
Mass and charge balanced.
Compounds:
- CMP (MNXM1103302; chebi:60377), C9H12N3O8P, charge -2, SMILES NC1=NC(=O)N([C@@H]2O[C@H](COP(=O)([O-])[O-])[C@@H](O)[C@H]2O)C=C1
- alpha-Kdo-(2->4)-alpha-Kdo-(2->6)-lipid IVA (Brucella) (MNXM1132955; metacycM:CPD2B4Q-18), C84H150N4O35P2, charge -6, SMILES CCCCCCCCCCCCC[C@@H](O)CC(=O)N[C@@H]1[C@@H](NC(=O)C[C@H](O)CCCCCCCCC)[C@H](OC[C@H]2O[C@H](OP(=O)([O-])[O-])[C@H](NC(=O)C[C@H](O)CCCCCCCCC)[C@@H](NC(=O)C[C@H](O)CCCCCCCCCCCCC)[C@@H]2O)O[C@H](CO[C@]2(C(=O)[O-])C[C@@H](O[C@]3(C(=O)[O-])C[C@@H](O)[C@@H](O)[C@@H]([C@H](O)CO)O3)[C@@H](O)[C@@H]([C@H](O)CO)O2)[C@H]1OP(=O)([O-])[O-]
- H(+) (MNXM1; mnx:PROTON), H, charge 1, SMILES [H+]
- alpha-Kdo-(2->6)-lipid IVA (Brucella) (MNXM1132954; metacycM:CPD2B4Q-17), C76H139N4O28P2, charge -5, SMILES CCCCCCCCCCCCC[C@@H](O)CC(=O)N[C@@H]1[C@@H](NC(=O)C[C@H](O)CCCCCCCCC)[C@H](OC[C@H]2O[C@H](OP(=O)([O-])[O-])[C@H](NC(=O)C[C@H](O)CCCCCCCCC)[C@@H](NC(=O)C[C@H](O)CCCCCCCCCCCCC)[C@@H]2O)O[C@H](CO[C@]2(C(=O)[O-])C[C@@H](O)[C@@H](O)[C@@H]([C@H](O)CO)O2)[C@H]1OP(=O)([O-])[O-]
- CMP-3-deoxy-alpha-D-manno-octulosonic acid (MNXM1364524; chebi:18014), C17H26N3O15P, charge 0, SMILES NC1=NC(=O)N([C@@H]2O[C@H](COP(=O)(O)O[C@]3(C(=O)O)C[C@@H](O)[C@@H](O)[C@@H]([C@H](O)CO)O3)[C@@H](O)[C@H]2O)C=C1
EC numbers: 2.4.99.13 ((Kdo)-lipid IVA 3-deoxy-D-manno-octulosonic acid transferase)

The same reaction in each source database:
- MetaCyc RXN2B4Q-55: CMP-3-deoxy-beta-D-manno-octulosonate + alpha-Kdo-(2->6)-lipid IVA (Brucella) => alpha-Kdo-(2->4)-alpha-Kdo-(2->6)-lipid IVA (Brucella) + CMP + H+
